Target: ERBB2+PLXNB1
Organism: Homo sapiens
Identifier: complex of O43157_P04626

Regulation collected from pathway and interaction resources:
SEMA4D (Semaphorin-4D) acts on ERBB2+PLXNB1 [ICELLNET; PMID 15210733]

Intercellular roles and location: adhesion, cell adhesion, cell surface, cell surface ligand, extracellular, plasma membrane, plasma membrane transmembrane, receptor, transmembrane